APRT (adenine phosphoribosyltransferase)
Signalling relations curated in SPIKE. Organism: Homo sapiens.

- Upstream: MYC activates (+) APRT by transcription regulation. MYC putative target genes [Zeller 2006, PMID 17093053]
- Interacts with: VHL (Y2H) [PMID 17145710, 17353931]; MCC (Y2H) [PMID 17145710]; IKBKE (Y2H) [PMID 17145710]; CSH1 (Y2H) [PMID 17145710]; ATP6V0D1 (IP) [PMID 16713569]; TRAF6 (Y2H) [PMID 17145710]; FTSJ1 (Y2H) [PMID 17145710]